DISC1 at the synapse
Understanding the Role of DISC1 in Psychiatric Disease and during Normal Development. Nicholas J. Brandon, et al. J Neurosci. 2009 Oct 14;29(41):12768-12775. PMC6665304, Figure 6

Model of DISC1 at the synapse. Multiple pieces of evidence show that DISC1 is a component of the postsynaptic density (PSDs) of excitatory synapses and regulates their form and function. It is likely that the effects of DISC1 are mediated through a range of protein interaction partners. The function of complexes of DISC1 and PSD proteins Kalirin-7 (kal-7) and Traf- and nck-interacting kinase (TNIK) are currently being elaborated. Kal-7 and TNIK both regulate the actin cytoskeleton, but it is currently unknown whether these two complexes act in a common pathway or independently of each other.

Text mining of the figure suggests these Homo sapiens genes: TNIK, DISC1, RAC1, PAK1
